RHEA:59476: benzoate + L-phenylalanine + 2 AH2 + 2 ATP = N-benzoyl-L-phenylalaninol + 2 A + 2 AMP + 2 diphosphate + H(+)

Left side:
- benzoate: CHEBI:16150; formula C7H5O2, charge -1; SMILES O=C([O-])c1ccccc1
- L-phenylalanine [L-phenylalanine zwitterion]: CHEBI:58095; formula C9H11NO2, charge 0; SMILES [NH3+][C@@H](Cc1ccccc1)C(=O)[O-]
- 2 x AH2 [hydrogen donor]: CHEBI:17499; formula H2R, charge 0; SMILES [H]*[H]
- 2 x ATP [ATP(4−)]: CHEBI:30616; formula C10H12N5O13P3, charge -4; SMILES Nc1ncnc2c1ncn2[C@@H]1O[C@H](COP(=O)([O-])OP(=O)([O-])OP(=O)([O-])[O-])[C@@H](O)[C@H]1O
Right side:
- N-benzoyl-L-phenylalaninol: CHEBI:145107; formula C16H17NO2, charge 0; SMILES O=C(N[C@H](CO)Cc1ccccc1)c1ccccc1
- H(+) [hydron]: CHEBI:15378; formula H, charge 1; SMILES [H+]
- 2 x A [hydrogen acceptor]: CHEBI:13193; formula R, charge 0; SMILES *
- 2 x AMP [adenosine 5'-monophosphate(2−)]: CHEBI:456215; formula C10H12N5O7P, charge -2; SMILES Nc1ncnc2c1ncn2[C@@H]1O[C@H](COP(=O)([O-])[O-])[C@@H](O)[C@H]1O
- 2 x diphosphate [diphosphate(3−)]: CHEBI:33019; formula HO7P2, charge -3; SMILES O=P([O-])([O-])OP(=O)([O-])O
Reaction SMILES (left to right): O=C([O-])C1=CC=CC=C1.[NH3+][C@@H](CC1=CC=CC=C1)C(=O)[O-].[H]*[H].[H]*[H].NC1=NC=NC2=C1N=CN2[C@@H]1O[C@H](COP(=O)([O-])OP(=O)([O-])OP(=O)([O-])[O-])[C@@H](O)[C@H]1O.NC1=NC=NC2=C1N=CN2[C@@H]1O[C@H](COP(=O)([O-])OP(=O)([O-])OP(=O)([O-])[O-])[C@@H](O)[C@H]1O>>O=C(N[C@H](CO)CC1=CC=CC=C1)C1=CC=CC=C1.*.*.NC1=NC=NC2=C1N=CN2[C@@H]1O[C@H](COP(=O)([O-])[O-])[C@@H](O)[C@H]1O.NC1=NC=NC2=C1N=CN2[C@@H]1O[C@H](COP(=O)([O-])[O-])[C@@H](O)[C@H]1O.O=P([O-])([O-])OP(=O)([O-])O.O=P([O-])([O-])OP(=O)([O-])O.[H+]
Status: approved, chemically balanced.
Comment: This reaction starts by the ligation of the substrates to the carrier domain of the NRPS (nonribosomal peptide synthetase). The route followed in similar reactions, involves the activation of the substrate by adenylation, this is the reason the reaction includes ATP hydrolysis to AMP and diphosphate.

Enzymes curated in Swiss-Prot (1 proteins, 1 organisms):
- Penicillium brevicompactum: apmA, N-benzoylphenylalaninol synthetase apmA (A0A1W6BT53; physiological direction left-to-right; experimental; PMID:29719714)

Literature: PMID:29719714
